Reaction class: C1b-C2b:*-*:C1b+C1c-C1b+C2c; C1c-C2c:*-*:C1b+C1b+C6a-C1b+C2b+C6a
KEGG reaction class RC02236 (atom-type changes at the reaction centre, the different atoms and the matched atoms)

## Substrate-product pairs
Valproic acid / 2-n-Propyl-2-pentenoic acid

## Reactions
Valproic acid <=> 2-n-Propyl-2-pentenoic acid (R08336)
